Lemmatoxin
KEGG compound C08958

[Properties]
  Formula: C48H78O18
  Exact mass: 942.5188
  Mol weight: 943.12

[Classification]
  Phytochemical compounds > Terpenoids > Triterpenoids (C30) > Others

[Cross-references]
  CAS: 53043-29-1
  PubChem: 11150
  KNApSAcK: C00003532
  NIKKAJI: J65.666F
